Pathway figure: Overcoming the therapeutic limitations of EZH2 inhibitors in Burkitt’s lymphoma: a comprehensive study on the combined effects of MS1943 and Ibrutinib
Paper: Overcoming the therapeutic limitations of EZH2 inhibitors in Burkitt’s lymphoma: a comprehensive study on the combined effects of MS1943 and Ibrutinib. Yurim Jeong, et al. Front Oncol. 2023;13:1252658. PMC10518396, F7
Text mining of the figure suggests these Homo sapiens genes: BCR, BTK, EZH2, TP53, XIAP

Caption: The signaling pathway of miR29B-mediated apoptosis involves the degradation of EZH2 and the inhibition of BTK. Ibrutinib effectively inhibits and inactivates BTK, a critical component of the B-cell receptor signaling (BCR) pathway. On the other hand, MS1943 acts as a potent EZH2 degrader. Simultaneous induction of these reactions leads to the upregulation of miR29B, which in turn activates the downstream pathway involving TP53. The increased levels of TP53 promote the expression of PUMA, a pro-apoptotic protein, ultimately leading to cell death. The activation of PUMA induces mitochondrial dysfunction through a series of intricate processes. Subsequently, caspase-3 is activated and cleaved, triggering the cleavage of PARP within the cell nucleus. This cascade of events ultimately culminates in apoptosis. It is worth noting that XIAP, an anti-apoptotic protein, inhibits the activity of cleaved caspase-3.
